a cytidine in rRNA + S-adenosyl-L-methionine = an N(4)-methylcytidine in rRNA + S-adenosyl-L-homocysteine + H(+)
Rhea reaction RHEA:62520

Left side:
- a cytidine in rRNA: GENERIC:15836; reactive part CMP residue (CHEBI:82748)
- S-adenosyl-L-methionine [S-adenosyl-L-methionine zwitterion]: CHEBI:59789; formula C15H23N6O5S, charge 1; SMILES C[S+](CC[C@H]([NH3+])C(=O)[O-])C[C@H]1O[C@@H](n2cnc3c(N)ncnc32)[C@H](O)[C@@H]1O
Right side:
- an N(4)-methylcytidine in rRNA: GENERIC:16108; reactive part N(4)-methylcytidine 5'-phosphate residue (CHEBI:74506)
- S-adenosyl-L-homocysteine [S-adenosyl-L-homocysteine zwitterion]: CHEBI:57856; formula C14H20N6O5S, charge 0; SMILES Nc1ncnc2c1ncn2[C@@H]1O[C@H](CSCC[C@H]([NH3+])C(=O)[O-])[C@@H](O)[C@H]1O
- H(+) [hydron]: CHEBI:15378; formula H, charge 1; SMILES [H+]
Reaction SMILES (left to right): *O[C@H]1[C@@H](O)[C@H](N2C=CC(N)=NC2=O)O[C@@H]1COP(*)(=O)[O-].C[S+](CC[C@H]([NH3+])C(=O)[O-])C[C@H]1O[C@@H](N2C=NC3=C2N=CN=C3N)[C@H](O)[C@@H]1O>>*O[C@H]1[C@@H](O)[C@H](N2C=CC(NC)=NC2=O)O[C@@H]1COP(*)(=O)[O-].NC1=NC=NC2=C1N=CN2[C@@H]1O[C@H](CSCC[C@H]([NH3+])C(=O)[O-])[C@@H](O)[C@H]1O.[H+]
Status: approved, chemically balanced.
Gene Ontology function: GO:0071424 rRNA (cytosine-N4-)-methyltransferase activity
General form of 2 reaction(s):
- cytidine(1402) in 16S rRNA + S-adenosyl-L-methionine = N(4)-methylcytidine(1402) in 16S rRNA + S-adenosyl-L-homocysteine + H(+) (RHEA:42928)
- cytidine(839) in 12S rRNA + S-adenosyl-L-methionine = N(4)-methylcytidine(839) in 12S rRNA + S-adenosyl-L-homocysteine + H(+) (RHEA:62524)
